7 reactions in ModelSEED biochemistry, ordered through shared intermediates.

1. rxn03016 | trans-5-O-(4-coumaroyl)-D-quinate,NADPH:oxygen oxidoreductase (3'-hydorxylating) | NADPH + O2 + H+ + p-Coumaroyl quinic acid => H2O + NADP + Chlorogenate | EC 1.14.13.36
2. rxn05136 | p-coumaroyl-CoA:quinate hydroxycinnamoyltransferase | CoA + p-Coumaroyl quinic acid => 4-Coumaroyl-CoA + Quinate | EC 2.3.1.133
3. rxn01743 | 4-Coumaroyl-CoA:shikimate O-(hydroxycinnamoyl)transferase | 4-Coumaroyl-CoA + Shikimate <=> CoA + 4-Coumaroylshikimate | EC 2.3.1.133
4. rxn23801 | RXN-2581.c | NADPH + O2 + H+ + 4-Coumaroylshikimate => H2O + NADP + caffeoylshikimate | EC 1.14.13.36
5. rxn42024 | unnamed reaction | CoA => 4-Coumaroyl-CoA + Quinate | EC 2.3.1.133
6. rxn43938 | unnamed reaction | O2 + p-Coumaroyl quinic acid + Reduced flavin <=> H2O + H+ + Chlorogenate + Flavin
7. rxn44848 | unnamed reaction | O2 + 4-Coumaroylshikimate + Reduced flavin <=> H2O + H+ + Flavin + caffeoylshikimate

Name of this MetaCyc pathway: chlorogenic acid biosynthesis II
Classes: Lignin Biosynthesis; Cinnamate Biosynthesis; Cell Structure Biosynthesis; Phenylpropanoid Derivative Biosynthesis; Secondary Metabolite Biosynthesis
Contained in: chlorogenic acid biosynthesis I; phenylpropanoid biosynthesis; Secondary Cell Wall; Plant Cell Structures